MNXR118958: carminomycin 4-O-methyltransferase

Reaction: S-adenosyl-L-homocysteine + 10-carboxy-13-deoxydaunorubicin + H(+) = S-adenosyl-L-methionine + 10-carboxy-13-deoxycarminomycin
Mass and charge balanced.
Compounds:
- S-adenosyl-L-homocysteine (MNXM1102167; chebi:57856), C14H20N6O5S, charge 0, SMILES NC1=NC=NC2=C1N=CN2[C@@H]1O[C@H](CSCC[C@H]([NH3+])C(=O)[O-])[C@@H](O)[C@H]1O
- 10-carboxy-13-deoxydaunorubicin (MNXM146338; chebi:77076), C28H31NO11, charge 0, SMILES CC[C@@]1(O)C[C@H](O[C@H]2C[C@H]([NH3+])[C@H](O)[C@H](C)O2)C2=C(C(O)=C3C(=O)C4=CC=CC(OC)=C4C(=O)C3=C2O)[C@H]1C(=O)[O-]
- H(+) (MNXM1; mnx:PROTON), H, charge 1, SMILES [H+]
- S-adenosyl-L-methionine (MNXM1363767; chebi:59789), C15H23N6O5S, charge 1, SMILES C[S+](CC[C@H]([NH3+])C(=O)[O-])C[C@H]1O[C@@H](N2C=NC3=C2N=CN=C3N)[C@H](O)[C@@H]1O
- 10-carboxy-13-deoxycarminomycin (MNXM6625; chebi:77077), C27H29NO11, charge 0, SMILES CC[C@@]1(O)C[C@H](O[C@H]2C[C@H]([NH3+])[C@H](O)[C@H](C)O2)C2=C(C(O)=C3C(=O)C4=CC=CC(O)=C4C(=O)C3=C2O)[C@H]1C(=O)[O-]
EC numbers: 2.1.1.292 (carminomycin 4-O-methyltransferase)

The same reaction in each source database:
- MetaCyc RXN-14832: S-adenosyl-L-methionine + 10-carboxy-3-deoxycarminomycin => 10-carboxy-13-deoxydaunorubicin + S-adenosyl-L-homocysteine + H+
- ModelSEED rxn41391: S-Adenosyl-L-methionine + 10-carboxy-3-deoxycarminomycin = S-Adenosyl-homocysteine + H+ + 10-carboxy-13-deoxydaunorubicin
